PpGpp biosynthesis in Synechocystis sp. (strain ATCC 27184 / PCC 6803 / Kazusa)

Class: Purine metabolism

Sub-pathway: ppGpp from GDP
Step 1 of 1: Probable guanosine-3',5'-bis(diphosphate) 3'-pyrophosphohydrolase, gene spoT (slr1325), UniProt P74007, EC 3.1.7.2
  guanosine 3',5'-bis(diphosphate) + H2O = GDP + diphosphate + H(+) [RHEA:14253]
  Cofactors: Mn(2+)
